An enzyme

Reaction:
- UDP-alpha-D-glucose + [procollagen]-(5R)-5-O-(beta-D-galactosyl)-5-hydroxy-L-lysine = UDP + [procollagen]-(5R)-5-O-[alpha-D-glucosyl-(1->2)-beta-D-galactosyl]-5-hydroxy-L-lysine

Reactions in KEGG:
- UDP-glucose + 5-(D-Galactosyloxy)-L-lysine-procollagen <=> UDP + 1,2-D-Glucosyl-5-D-(galactosyloxy)-L-lysine-procollagen (R04491)

Substrates:
- UDP-alpha-D-glucose; [procollagen]-(5R)-5-O-(beta-D-galactosyl)-5-hydroxy-L-lysine

Products:
- UDP; [procollagen]-(5R)-5-O-[alpha-D-glucosyl-(1->2)-beta-D-galactosyl]-5-hydroxy-L-lysine

Pathways:
- Other types of O-glycan biosynthesis (map00514)

The enzyme described above: procollagen glucosyltransferase
EC 2.4.1.66
Class: Transferases > Glycosyltransferases > Hexosyltransferases
Systematic name: UDP-alpha-D-glucose:[procollagen]-(5R)-5-O-(beta-D-galactosyl)-5-hydroxy-L-lysine 2-alpha-D-glucosyltransferase (configuration-retaining)
Also called: galactosylhydroxylysine glucosyltransferase; collagen glucosyltransferase; collagen hydroxylysyl glucosyltransferase; galactosylhydroxylysyl glucosyltransferase; UDP-glucose-collagenglucosyltransferase; uridine diphosphoglucose-collagen glucosyltransferase; UDP-glucose:5-(D-galactosyloxy)-L-lysine-procollagen D-glucosyltransferase; UDP-glucose:(2S,5R)-5-O-(beta-D-galactosyl)-5-hydroxy-L-lysine-[procollagen] D-glucosyltransferase

Comment:
- Involved in the synthesis of carbohydrate units in the complement system (cf. EC 2.4.1.50 procollagen galactosyltransferase).

Orthologs:
- lysyl hydroxylase/galactosyltransferase/glucosyltransferase (PLOD3, K13646): human PLOD3

History:
- EC 2.4.1.66 created 1972

References:
- Bosmann HB and Eylar EH. Attachment of carbohydrate to collagen. Isolation, purification and properties of the glucosyl transferase. Biochem Biophys Res Commun 30:89-94 (1968) PMID:5637038
- Bosmann HB and Eylar EH. Collagen-glucosyl transferase in fibriblasts transformed by oncogenic viruses. Nature 218:582-3 (1968) PMID:4968368
- Butler WT and Cunningham LW. Evidence for the linkage of a disaccharide to hydroxylysine in tropocollagen. J Biol Chem 241:3882-8 (1966) PMID:4288358
- Kivirikko KI and Myllyla R. In: Hall DA, Jackson DS (eds). International Review of Connective Tissue Research. Vol. 8. New York: Academic Press; 1979. p. 23.
- Sricholpech M et al. Lysyl hydroxylase 3 glucosylates galactosylhydroxylysine residues in type I collagen in osteoblast culture. J Biol Chem 286:8846-56 (2011) PMID:21220425
